# fimAICDFGH

Organism: Escherichia coli K-12 MG1655
Source: RegulonDB 14.5
Location: 4543115-4549710, forward strand
Promoter sequences: the transcription start is the capital letter

Genes in order:
1. fimA (b4314): type 1 fimbriae major subunit
2. fimR2 (b4838): small regulatory RNA FimR2
3. fimI (b4315): putative fimbrial protein FimI
4. fimC (b4316): type 1 fimbriae periplasmic chaperone
5. fimD (b4317): type I fimbriae usher protein
6. fimF (b4318): type 1 fimbriae minor subunit FimF
7. fimG (b4319): type 1 fimbriae minor subunit FimG
8. fimH (b4320): type 1 fimbriae D-mannose specific adhesin

Transcription units:
- fimA, fimR2, fimI, fimC, fimD, fimF, fimG, fimH, from promoter fimAp (sigma70), start -421 from fimA, sequence caagacaattggggccaaacTgtccatatcataaataagttacgtattttttctcaagcataaaaatattaaaaaacgaca; activated by PhosphorylatedQseB, Fis, H-NS, IHF, Lrp. Strong evidence, PMID 35831865, 9108285, 8121417, 31540875, 9515701, 7916011, 8878036, 36748578, 2863818, 35316170, 8101185, 1648076, 16855224, 2886490, 16207912.
